Map3k14: innate immunity interactions
Curated in InnateDB. Organism: Mus musculus.

Chuk physically interacts with Map3k14 (physical interaction). coimmunoprecipitation, T cell, thymocyte, PMID 16498412
Complex of 3 interactors (physical association). coimmunoprecipitation, fibroblast, embryonic fibroblast cell line, PMID 18997794
Complex of 4 interactors (physical association). anti tag coimmunoprecipitation, epithelial cell, embryonic kidney cell line, PMID 18997794
Notch3 physically interacts with Map3k14 (physical interaction). coimmunoprecipitation, T cell, thymocyte, PMID 16498412